Current model of the B
Targeted disruption of genes in the Bombyx mori sex pheromone biosynthetic pathway. Atsushi Ohnishi, et al. Proc Natl Acad Sci U S A. 2006 Mar 21;103(12):4398-4403. PMC1450183, Fig. 7

Current model of the B. mori sex pheromone biosynthetic pathway. Gene products targeted for RNAi-mediated disruption are shown in the gray-shaded boxes. Potential sites of regulation are indicated by dashed lines.

Candidate Homo sapiens genes, from OCR of the figure and alias matching: PPP3R1, PPP3R2, PPP3CB, PPP3CA, PPP3CC
